SynGO synapse annotation of Ablim3
GO-CAM causal activity model. Organism: Mus musculus.
Rationale: Fig. 5: "Colocalization of abLIM3 with synaptic markers in the mouse cerebellum." - Literal:"(B) Higher magnification of images of the neocortical region of the cerebellum. Arrowheads indicate the colocalization of abLIM3 and VGluR1." 28/12/2017 Pim - VGluR1 mentioned in the literal text by the authors should be 'VGluT1'. - VGlut1 is a glutamate transporter of synaptic vesicles and is a marker protein of presynaptic elements.. Experimental description: Fig. 5 Title: "Colocalization of abLIM3 with synaptic markers in the mouse cerebellum."
Gene products: Ablim3

Annotated activities:
1. activity of Ablim3 [immunodetection assay, wide-field fluorescence microscopy: PMID 20709423]
   occurs in: synapse (part of glutamatergic synapse (part of cerebellum)) [PMID 20709423]